Complex: Rab27a-Mlph-Myo5a complex
Species: Mus musculus
Database: CORUM
Synonyms: Rab27A-Melanophilin-MyosinVa complex
Functions: protein transport
Disease: Mutation in the Myo5a gene causes pigment granule transport defects in human Griscelli syndrome.
Purification: coimmunoprecipitation
Reference: PMID 11856727

Subunits (3):
- Mlph (melanophilin): Melanophilin
- Myo5a (myosin VA): Unconventional myosin-Va
- Rab27a (RAB27A, member RAS oncogene family): Ras-related protein Rab-27A
